androgen biosynthesis

Organism: Homo sapiens
Source: HumanCyc (Pathway Commons 12) PWY66-378

This pathway describes the conversion of the inactive C21 steroid hormone precursor pregnenolone to the androgens: androstenedione, testosterone and 17β-hydroxy-5α-androstan-3-one. Androstenedione and testosterone are the inputs to pwy66-380. 17β-hydroxy-5α-androstan-3-one can not be converted to estrogens, so is the only committed androgen, and is also the most potent activator of the androgen nuclear hormone receptor. Androgens are synthesized in testes, ovaries, placenta and other tissues and are required for normal sexual development in males and females. Mutations in all of the genes in this pathway result in varying degrees of sexual and genital malformation.

Steps in order:

1. pregnenolone + NADPH + oxygen + H+ → 17-alpha-hydroxypregnenolone + NADP+ + H2O
Reaction: NADPH + O2 + H+ + pregnenolone -> NADP+ + H2O + 17-alpha-hydroxypregnenolone
Takes place in: cytosol
Enzyme or catalyst: Steroid 17-alpha-hydroxylase/17,20 lyase (CYP17A1) [membrane] (EC 1.14.99.9)
Evidence (PubMed): 17386955
Next: step 2

2. 17-alpha-hydroxypregnenolone + 2 NADPH + oxygen + 2 H+ → dehydroepiandrosterone + acetaldehyde + 2 NADP+ + 2 H2O
Reaction: 2 NADPH + O2 + 2 H+ + 17-alpha-hydroxypregnenolone -> dehydroepiandrosterone + 2 H2O + acetaldehyde + 2 NADP+
Takes place in: cytosol
Enzyme or catalyst: Steroid 17-alpha-hydroxylase/17,20 lyase (CYP17A1) [membrane] (EC 4.1.2.30)
Evidence (PubMed): 17386955
Next: step 3

3. dehydroepiandrosterone + NAD+ → 5-androstene-3,17-dione + NADH + H+
Reaction: dehydroepiandrosterone + NAD+ -> 5-androstene-3,17-dione + NADH + H+
Takes place in: cytosol
Enzyme or catalyst: 3 beta-hydroxysteroid dehydrogenase/ delta 5-->4-isomerase type 1 | 3 beta-hydroxysteroid dehydrogenase/ delta 5-->4-isomerase type 2 (EC 1.1.1.145)
Where:
  5-androstene-3,17-dione = androst-5-ene-3,17-dione
  3 beta-hydroxysteroid dehydrogenase/ delta 5-->4-isomerase type 1 = complex of 2 3 beta-hydroxysteroid dehydrogenase/ delta 5-->4-isomerase type 1 (HSD3B1)
  3 beta-hydroxysteroid dehydrogenase/ delta 5-->4-isomerase type 2 = complex of 2 Steroid Delta-isomerase (HSD3B2)
Evidence (PubMed): 2770297
Next: step 4

4. 5-androstene-3,17-dione → androst-4-en-3,17-dione
Reaction: 5-androstene-3,17-dione -> androst-4-en-3,17-dione
Takes place in: cytosol
Enzyme or catalyst: 3 beta-hydroxysteroid dehydrogenase/ delta 5-->4-isomerase type 2 | 3 beta-hydroxysteroid dehydrogenase/ delta 5-->4-isomerase type 1 (HSD3B1) [mitochondrion] (EC 5.3.3.1)
Where:
  androst-4-en-3,17-dione = androst-4-ene-3,17-dione
Evidence (PubMed): 2770297
Next: step 5

5. androst-4-en-3,17-dione + NADPH + H+ → testosterone + NADP+
Reaction: NADPH + H+ + androst-4-en-3,17-dione -> NADP+ + testosterone
Takes place in: cytosol
Enzyme or catalyst: DD-3 (AKR1C3) | Testosterone 17-beta-dehydrogenase 3 (HSD17B3) (EC 1.1.1.64)
Evidence (PubMed): 8075637
Next: step 6

6. testosterone + NADPH + H+ → 5-alpha-dihydrotestosterone + NADP+
Reaction: NADPH + H+ + testosterone -> NADP+ + 5-alpha-dihydrotestosterone
Takes place in: cytosol
Enzyme or catalyst: S5AR (SRD5A1) [membrane] | 3-oxo-5-alpha-steroid 4-dehydrogenase 2 (SRD5A2) [membrane] (EC 1.3.1.22)
Where:
  5-alpha-dihydrotestosterone = 17beta-hydroxy-5alpha-androstan-3-one

Members (7): AKR1C3, CYP17A1, HSD17B3, HSD3B1, HSD3B2, SRD5A1, SRD5A2